HGF Signaling in Keratinocytes (SBML model, repository farinasm/boolevard) (part 2 of 2)

Publication: PMID 22962472

- Elk1: symbol S_46; in cytosol; initial 0; levels 0-1. ETS domain-containing protein Elk1 Uniprot ID: P19419 Gene Name: ELK1 Gene ID: 2002
- IP3: symbol S_47; in cytosol; initial 0; levels 0-1. There are three forms of IP3: Inositol-trisphosphate 3-kinase A, UniProt ID: P23677 (activated by calmodulin [3]). Inositol-trisphosphate 3-kinase B,
- uPAR: symbol S_48; in cytosol; initial 0; levels 0-1. Plasminogen activator, urokinase receptor [Homo sapiens (human)]
- Mekk1: symbol S_49; in cytosol; initial 0; levels 0-1. Mitogen-activated protein kinase kinase kinase 1 UniProt ID: Q13233
- CRKL: symbol S_50; in cytosol; initial 0; levels 0-1. v-crk avian sarcoma virus CT10 oncogene homolog-like [Homo sapiens (human)]
- HBEGF: symbol S_52; in cytosol; initial 0; levels 0-1. Heparin-binding EGF-like growth factor UniProt ID: Q99075 Gene Name: HBEGF NCBI Gene ID: 1839
- CREB: symbol S_53; in cytosol; initial 0; levels 0-1. cAMP responsive element binding protein 1 Cyclic AMP-responsive element-binding protein 1 UniProt ID: P16220 Gene Name: CREB1
- Cdc42_Rac1: symbol S_54; in cytosol; initial 0; levels 0-1. Cell division cycle 42 [Homo sapiens (human)]
- cJUN: symbol S_55; in cytosol; initial 0; levels 0-1. v-jun sarcoma virus 17 oncogene homolog UniProt ID: P05412 Gene Name: JUN Gene ID: 3725
- Integrins: symbol S_56; in cytosol; initial 0; levels 0-1. Integrin, alpha 5(fibronectin re
- Mek: symbol S_58; in cytosol; initial 0; levels 0-1. mitogen-activated protein kinase kinase 1 MAP2K5: UniProt Accession ID: Q13163 MAP2K6: UniProt Accession ID: P52564 MAP2K3: UniProt Accession ID: P467
- CyclinD: symbol S_59; in cytosol; initial 0; levels 0-1. Cyclin D1 [Homo sapiens
- Akt: symbol S_60; in cytosol; initial 0; levels 0-1. v-akt murine thymoma viral oncogene homolog 1 [Homo sap
- ECM: symbol S_61; in cytosol; initial 0; levels 0-1. Extracellular matrix protein 1 [Homo sapiens (human)]
- Mekk4: symbol S_62; in cytosol; initial 0; levels 0-1. Mitogen-activated protein kinase kinase kinase 4 Uniprot ID: Q9Y6R4 Gene Name: MAP3K4
- PAK3: symbol S_63; in cytosol; initial 0; levels 0-1. p21 protein (Cdc42/Rac)-activated kinase 3 [Homo sapiens(human)]
- JNK: symbol S_64; in cytosol; initial 0; levels 0-1. Depending on the model, this node may represent JNK1, JNK2, or JNK3. JNK1 Uniprot ID: P45984 JNK2 Uniprot ID: P45983 JNK3 Uniprot ID: P53779 In the case of EGFR ErbB Signaling models, this node represents JNK1 [1].
- STAT3: symbol S_65; in cytosol; initial 0; levels 0-1. signal transducer and activator of transcription 3 (acute-phase response factor) (STAT3) UniProt Accession ID: P40763 Gene Name: STAT3 Gene ID: 6774 signal tra
- Erk: symbol S_66; in cytosol; initial 0; levels 0-1. mitogen-activated protein kinase Mitogen-activated protein kinase 1 UniProt ID: P28482
- PI3K: symbol S_67; in cytosol; initial 0; levels 0-1. phosphoinositide-3-kinase catalytic, alpha polypeptide (PIK3CA) UniProt Accession ID: P42336 catalytic, beta polypeptide (PIK3CB) UniProt Accessio

Logical rules
- Ca: level 1 if S_47 = 1; otherwise 0
   inputs: IP3 (activates)
   IP3 activates Ca [1].
- Mekk7: level 1 if S_49 = 1; otherwise 0
   inputs: Mekk1 (activates)
   Mekk1 activates Mekk7 [1].
- RSK: level 1 if S_66 = 1; otherwise 0
   inputs: Erk (activates)
   Erk activates Rsk [1].
- EGFR: level 1 if S_52 = 1 or S_8 = 1; otherwise 0
   inputs: HBEGF (activates), EGF (activates)
   HBEGF activates EGFR [1].
- CellMigration: level 1 if S_39 = 1 and S_6 = 1 and S_41 = 1 and S_19 = 1; otherwise 0
   inputs: PTGS2 (activates), IL8 (activates), CTGF (activates), CCL20 (activates)
   CCL20, CTGF, IL8 and PTGS2 are all required for cell migration to occur [1].
- PTGS2: level 1 if S_27 = 1 and S_55 = 1 or S_17 = 1; otherwise 0
   inputs: cFOS (activates), cJUN (activates), ATF2 (activates)
   PTGS2 can be activated by either the presence of both cJUN and cFOS, or the presence of ATF2 [1].
- Shc: level 1 if S_16 = 1 or S_4 = 1 or S_43 = 1; otherwise 0
   inputs: EGFR (activates), MET (activates), Fak (activates)
   EGFR, Fak, or MET can each activate Shc [1].
- Mkk3: level 1 if S_12 = 1; otherwise 0
   inputs: MLK3 (activates)
   MLK3 activates MKK3 [1].
- MLK3: level 1 if S_54 = 1; otherwise 0
   inputs: Cdc42_Rac1 (activates)
   Cdc42/Rac1 activates MLK3 [1].
- p38: level 1 if S_9 = 1 and S_14 = 1 and not (S_10 = 1) or S_37 = 1; otherwise 0
   inputs: Mkk3 (activates), Mkk6 (activates), PAK1 (activates), DUSP1 (inhibits)
   Mkk3 activates p38 in conjunction Mkk6. Alternately, PAK1 can activate p38. DUSP1 is an inactivator of p38 and is dominant over Mkk3 [1].
- Mkk6: level 1 if S_12 = 1; otherwise 0
   inputs: MLK3 (activates)
   MLK3 activates MKK6 [1].
- DOCK180: level 1 if S_50 = 1; otherwise 0
   inputs: CRKL (activates)
   CRKL activates DOCK 180 [1,2].
- MET: level 1 if S_11 = 1; otherwise 0
   inputs: HGF (activates)
   HGF activates MET [1].
- ATF2: level 1 if S_64 = 1 and S_13 = 1; otherwise 0
   inputs: p38 (activates), JNK (activates)
   JNK and p38 are both required to activate ATF2 [1].
- Plasmin: level 1 if S_20 = 1 and S_57 = 1; otherwise 0
   inputs: uPA (activates), PAI-1 (activates)
   PAI-1 and uPA activate plasmin [1].
- CCL20: level 1 if S_66 = 1; otherwise 0
   inputs: Erk (activates)
   ERK activates CCL20 [1].
- uPA: level 1 if S_48 = 1; otherwise 0
   inputs: uPAR (activates)
   uPAR activates uPA [1].
- Grb2: level 1 if S_7 = 1; otherwise 0
   inputs: Shc (activates)
   Shc activates Grb2 [1].
- ETS: level 1 if S_66 = 1; otherwise 0
   inputs: Erk (activates)
   Erk activates ETS [1].
- SOS: level 1 if S_21 = 1; otherwise 0
   inputs: Grb2 (activates)
   Grb2 activates SOS [1].
- Raf: level 1 if S_33 = 1 and S_63 = 1 and S_28 = 1; otherwise 0
   inputs: Ras (activates), PAK3 (activates), PKC (activates)
   PAK3, PKC, and Ras are all required for activation of Raf [1].
- AP1: level 1 if S_27 = 1 and S_55 = 1; otherwise 0
   inputs: cFOS (activates), cJUN (activates)
   cFOS and cJUN are both required to activate AP1 [1].
- DAG: level 1 if S_42 = 1; otherwise 0
   inputs: PLC_g (activates)
   PLCg activates DAG [1].
- cFOS: level 1 if S_66 = 1; otherwise 0
   inputs: Erk (activates)
   Erk activates cFos [1].
- PKC: level 1 if S_26 = 1 and S_1 = 1 and not (S_68 = 1); otherwise 0
   inputs: Ca (activates), AKAP12 (inhibits), DAG (activates)
   Ca and DAG are both required to activate PKC, but AKAP12 inhibits PKC and is dominant over both activators [1].
- CDK2: level 1 if S_59 = 1 and (not (S_36 = 1) or not (S_40 = 1)); otherwise 0
   inputs: CyclinD (activates), CDKN2A (inhibits), CDKN1A (inhibits)
   CyclinD activates CDK2 when CDKN1A or CDKN2A are inactive. [1].
- PAK2: level 1 if S_54 = 1; otherwise 0
   inputs: Cdc42_Rac1 (activates)
   Cdc42/Rac1 activates PAK2 [1].
- Mkk4: level 1 if S_62 = 1 or S_12 = 1 or S_49 = 1; otherwise 0
   inputs: Mekk4 (activates), Mekk1 (activates), MLK3 (activates)
   MLK3, Mekk1, or Mekk4 could activate Mkk4 [1].
- EGR1: level 1 if S_66 = 1; otherwise 0
   inputs: Erk (activates)
   Erk activates EGR1 [1].
- Ras: level 1 if S_23 = 1; otherwise 0
   inputs: SOS (activates)
- C3G: level 1 if S_50 = 1; otherwise 0
   inputs: CRKL (activates)
   CRKL activates C3G [1].
- cMYC: level 1 if S_66 = 1; otherwise 0
   inputs: Erk (activates)
   Erk activates cMYC [1].
- CDKN1A: level 1 if S_65 = 1; otherwise 0
   inputs: STAT3 (activates)
   STAT3 activates CDKN1A [1].
- PAK1: level 1 if S_54 = 1; otherwise 0
   inputs: Cdc42_Rac1 (activates)
   Cdc42/Rac1 activates PAK1 [1].
- Proliferation: level 1 if S_29 = 1 and S_59 = 1; otherwise 0
   inputs: CDK2 (activates), CyclinD (activates)
   CDK2 and CyclinD are both required for cell proliferation [1].
- IL8: level 1 if S_13 = 1 or S_66 = 1; otherwise 0
   inputs: p38 (activates), Erk (activates)
   Erk or p38 can each activate IL8 [1].
- CDKN2A: level 1 if S_22 = 1 or S_46 = 1; otherwise 0
   inputs: ETS (activates), Elk1 (activates)
   Elk1 or ETS can activate CDKN2A [1].
- CTGF: level 1 if S_13 = 1 or S_66 = 1; otherwise 0
   inputs: p38 (activates), Erk (activates)
   Erk and p38 can each activate CTGF [1].
- PLC_g: level 1 if S_16 = 1 or S_4 = 1; otherwise 0
   inputs: EGFR (activates), MET (activates)
   EGFR or MET can activate PLC gamma [1].
- Fak: level 1 if S_56 = 1 and S_44 = 1 and not (S_51 = 1); otherwise 0
   inputs: Rap1 (activates), PTEN (inhibits), Integrins (activates)
   Rap1 and integrins are both required for activation of FAK. PTEN deactivates FAK and is positive over both activators [1].
- Rap1: level 1 if S_34 = 1; otherwise 0
   inputs: C3G (activates)
- MMP1_10: level 1 if S_18 = 1; otherwise 0
   inputs: Plasmin (activates)
   Plasmin activates MMP1/10 [1].
- Elk1: level 1 if S_64 = 1 or S_66 = 1; otherwise 0
   inputs: JNK (activates), Erk (activates)
   Erk or JNK can activate Elk1 [1].
- IP3: level 1 if S_42 = 1; otherwise 0
   inputs: PLC_g (activates)
   PLC gamma activates IP3 [1].
- uPAR: level 1 if S_25 = 1; otherwise 0
   inputs: AP1 (activates)
   AP1 activates uPAR [1].
- Mekk1: level 1 if S_54 = 1; otherwise 0
   inputs: Cdc42_Rac1 (activates)
   Cdc42/Rac1 activates Mekk1 [1].
- CRKL: level 1 if S_21 = 1; otherwise 0
   inputs: Grb2 (activates)
   Grb2 activates CRKL [1].
- HBEGF: level 1 if S_13 = 1 or S_66 = 1; otherwise 0
   inputs: p38 (activates), Erk (activates)
   Erk and p38 can each activate HBEGF [1].
- CREB: level 1 if S_3 = 1; otherwise 0
   inputs: RSK (activates)
   RSK activates CREB [1].
- Cdc42_Rac1: level 1 if S_60 = 1 and S_33 = 1 and S_15 = 1; otherwise 0
   inputs: Ras (activates), Akt (activates), DOCK180 (activates)
   Akt, DOCK 180 and Ras are all required for CDC42/Rac1 activation [1].
- cJUN: level 1 if S_64 = 1 and S_13 = 1; otherwise 0
   inputs: p38 (activates), JNK (activates)
   JNK and p38 are required for cJun activation [1].
- Integrins: level 1 if S_61 = 1; otherwise 0
   inputs: ECM (activates)
   ECM activates integrins [1].
- Mek: level 1 if S_24 = 1 or S_49 = 1; otherwise 0
   inputs: Mekk1 (activates), Raf (activates)
   Raf or Mekk1 can each activate Mek [1].
- CyclinD: level 1 if S_46 = 1 or S_17 = 1; otherwise 0
   inputs: Elk1 (activates), ATF2 (activates)
   ATF2 or Elk1 can activate CyclinD [1].
- Akt: level 1 if S_67 = 1 and not (S_51 = 1); otherwise 0
   inputs: PTEN (inhibits), PI3K (activates)
   PI3K activates Akt, while PTEN inhibits Akt and is dominant over PI3K [1].
- ECM: level 1 if S_45 = 1; otherwise 0
   inputs: MMP1_10 (activates)
   MMP1_10 activates ECM [1].
- Mekk4: level 1 if S_54 = 1; otherwise 0
   inputs: Cdc42_Rac1 (activates)
   Cdc42/Rac1 activates Mekk4 [1].
- PAK3: level 1 if S_54 = 1; otherwise 0
   inputs: Cdc42_Rac1 (activates)
   Cdc42/Rac1 activates PAK3 [1].
- JNK: level 1 if S_30 = 1 or S_2 = 1 and S_31 = 1; otherwise 0
   inputs: Mkk4 (activates), PAK2 (activates), Mekk7 (activates)
   PAK2 can activate JNK or Mekk7 can activate JNK in conjunction with Mkk4 [1,2,3].
- STAT3: level 1 if S_66 = 1; otherwise 0
   inputs: Erk (activates)
   Erk activates stat3 [1].
- Erk: level 1 if S_58 = 1; otherwise 0
   inputs: Mek (activates)
   Mek activates Erk [1].
- PI3K: level 1 if S_4 = 1 and S_43 = 1 or S_16 = 1; otherwise 0
   inputs: EGFR (activates), MET (activates), Fak (activates)
   EGFR and FAK can jointly activate PI3K. Alternately, MET can activate PI3K [1].